MNXR177749: RXN0-6705.c

Reaction: O-(S-hexadecanoylpantetheine-4'-phosphoryl)-L-serine residue (MNXM728537) + 1-hexadecanoyl-sn-glycero-3-phosphate (MNXM732965) = 1,2-dihexadecanoyl-sn-glycero-3-phosphate (MNXM731668) + ACP (MNXM740696)
Not balanced or not checked.
Compounds:
- O-(S-hexadecanoylpantetheine-4'-phosphoryl)-L-serine residue (MNXM728537; chebi:78483), C30H55N3O9PS*2, charge -1, SMILES [*]N[C@@H](COP(=O)([O-])OCC(C)(C)[C@@H](O)C(=O)NCCC(=O)NCCSC(=O)CCCCCCCCCCCCCCC)C([*])=O
- 1-hexadecanoyl-sn-glycero-3-phosphate (MNXM732965; chebi:57518), C19H37O7P, charge -2, SMILES CCCCCCCCCCCCCCCC(=O)OC[C@@H](O)COP(=O)([O-])[O-]
- 1,2-dihexadecanoyl-sn-glycero-3-phosphate (MNXM731668; chebi:72859), C35H67O8P, charge -2, SMILES CCCCCCCCCCCCCCCC(=O)OC[C@H](COP(=O)([O-])[O-])OC(=O)CCCCCCCCCCCCCCC
- ACP (MNXM740696; seedM:cpd11493)
EC numbers: 2.3.1.51 (1-acylglycerol-3-phosphate O-acyltransferase)

The same reaction in each source database:
- ModelSEED rxn26444 (RXN0-6705.c): H+ + 1-Palmitoylglycerol 3-phosphate + Palmitoyl-ACP = ACP + dipalmitoyl phosphatidate
- ModelSEED rxn26445 (RXN0-6705.p): H+ + 1-Palmitoylglycerol 3-phosphate + Palmitoyl-ACP = ACP + dipalmitoyl phosphatidate
